Glycogen biosynthesis in Yersinia pseudotuberculosis serotype O:1b (strain IP 31758)

Class: Glycan biosynthesis

Member: Glycogen synthase, gene glgA (YpsIP31758_4003), UniProt A7FNX2, EC 2.4.1.21
  [(1->4)-alpha-D-glucosyl](n) + ADP-alpha-D-glucose = [(1->4)-alpha-D-glucosyl](n+1) + ADP + H(+) [RHEA:18189]
  Function: Synthesizes alpha-1,4-glucan chains using ADP-glucose.
  Evidence for the pathway: by sequence model
Member: 1,4-alpha-glucan branching enzyme GlgB, gene glgB (YpsIP31758_4006), UniProt A7FNX5, EC 2.4.1.18
  Transfers a segment of a (1->4)-alpha-D-glucan chain to a primary hydroxy group in a similar glucan chain.
  Function: Catalyzes the formation of the alpha-1,6-glucosidic linkages in glycogen by scission of a 1,4-alpha-linked oligosaccharide from growing alpha-1,4-glucan chains and the subsequent attachment of the oligosaccharide to the alpha-1,6 position.
  Evidence for the pathway: by sequence model
Member: Glucose-1-phosphate adenylyltransferase, gene glgC (YpsIP31758_4004), UniProt A7FNX3, EC 2.7.7.27
  alpha-D-glucose 1-phosphate + ATP + H(+) = ADP-alpha-D-glucose + diphosphate [RHEA:12120]
  Function: Involved in the biosynthesis of ADP-glucose, a building block required for the elongation reactions to produce glycogen. Catalyzes the reaction between ATP and alpha-D-glucose 1-phosphate (G1P) to produce pyrophosphate and ADP-Glc.
  Evidence for the pathway: by sequence model
